# hsa-miR-204-3p

Organism: Homo sapiens
Source: DIANA-TarBase

Experimentally supported targets (70):
- AKR1A1 (aldo-keto reductase family 1 member A1)
- ALG10 (ALG10 alpha-1,2-glucosyltransferase)
- ANKRD11 (ankyrin repeat domain 11)
- ANXA6 (annexin A6)
- ARFGEF3 (ARFGEF family member 3)
- ARID5B (AT-rich interaction domain 5B)
- ARL8B (ARF like GTPase 8B)
- BDP1 (BDP1 general transcription factor IIIB subunit)
- BHLHE40 (basic helix-loop-helix family member e40)
- BTG2 (BTG anti-proliferation factor 2)
- C5orf24 (chromosome 5 open reading frame 24)
- CASC3 (CASC3 exon junction complex subunit)
- CDC42SE1 (CDC42 small effector 1)
- CEP68 (centrosomal protein 68)
- CFAP157 (cilia and flagella associated protein 157)
- CFDP1 (chromatin remodeling protein CFDP1)
- CHST3 (carbohydrate sulfotransferase 3)
- DAP (death associated protein)
- DDOST (dolichyl-diphosphooligosaccharide--protein glycosyltransferase non-catalytic subunit)
- DDR1 (discoidin domain receptor tyrosine kinase 1)
- EMC3 (ER membrane protein complex subunit 3)
- EVL (Enah/Vasp-like)
- FN1 (fibronectin 1)
- FNIP2 (folliculin interacting protein 2)
- FOS (Fos proto-oncogene, AP-1 transcription factor subunit)
- FZD5 (frizzled class receptor 5)
- GAB2 (GRB2 associated binding protein 2)
- GGNBP2 (gametogenetin binding protein 2)
- GIGYF1 (GRB10 interacting GYF protein 1)
- GPATCH8 (G-patch domain containing 8)
- HDLBP (high density lipoprotein binding protein)
- HLCS (holocarboxylase synthetase)
- HNRNPA3 (heterogeneous nuclear ribonucleoprotein A3)
- HSPA6 (heat shock protein family A (Hsp70) member 6)
- KCTD2 (potassium channel tetramerization domain containing 2)
- KLHL41 (kelch like family member 41)
- LZTS3 (leucine zipper tumor suppressor family member 3)
- MAP1S (microtubule associated protein 1S)
- MAPK8IP1 (mitogen-activated protein kinase 8 interacting protein 1)
- MPV17L2 (MPV17 mitochondrial inner membrane protein like 2)
- MSTN (myostatin)
- NCOR1 (nuclear receptor corepressor 1)
- NPC1L1 (NPC1 like intracellular cholesterol transporter 1)
- NPLOC4 (NPL4 homolog, ubiquitin recognition factor)
- OCRL (OCRL inositol polyphosphate-5-phosphatase)
- ONECUT2 (one cut homeobox 2)
- OSBPL9 (oxysterol binding protein like 9)
- PABPC1 (poly(A) binding protein cytoplasmic 1)
- PAFAH1B2 (platelet activating factor acetylhydrolase 1b catalytic subunit 2)
- PHF20 (PHD finger protein 20)
- PIK3C2B (phosphatidylinositol-4-phosphate 3-kinase catalytic subunit type 2 beta)
- PPARA (peroxisome proliferator activated receptor alpha)
- RABEP1 (rabaptin, RAB GTPase binding effector protein 1)
- SEC22C (SEC22 homolog C, vesicle trafficking protein)
- SERBP1 (SERPINE1 mRNA binding protein 1)
- SLC4A8 (solute carrier family 4 member 8)
- SLK (STE20 like kinase)
- SOD2 (superoxide dismutase 2)
- SPIN1 (spindlin 1)
- STIL (STIL centriolar assembly protein)
- SURF4 (surfeit 4)
- SYNJ2 (synaptojanin 2)
- TRAM1 (translocation associated membrane protein 1)
- TRIM65 (tripartite motif containing 65)
- UBXN7 (UBX domain protein 7)
- USP51 (ubiquitin specific peptidase 51)
- VPS35 (VPS35 retromer complex component)
- ZNF226 (zinc finger protein 226)
- ZNF24 (zinc finger protein 24)
- ZNF275 (zinc finger protein 275)
